Organism: Eremothecium gossypii (strain ATCC 10895 / CBS 109.51 / FGSC 9923 / NRRL Y-1056) (Yeast) (Ashbya gossypii)

Member: Nicotinamide riboside kinase, gene NRK1 (AGR342C), UniProt P62511, EC 2.7.1.22, 2.7.1.173
  beta-nicotinamide D-riboside + ATP = beta-nicotinamide D-ribonucleotide + ADP + H(+) [RHEA:14017]
  beta-D-ribosylnicotinate + ATP = nicotinate beta-D-ribonucleotide + ADP + H(+) [RHEA:25568]
  Function: Catalyzes the phosphorylation of nicotinamide riboside (NR) and nicotinic acid riboside (NaR) to form nicotinamide mononucleotide (NMN) and nicotinic acid mononucleotide (NaMN).
  Evidence for the pathway: by similarity

Sub-pathway: quinolinate from L-kynurenine
Step 1 of 3: Kynurenine 3-monooxygenase, gene BNA4 (AGL276W), UniProt Q751I2, EC 1.14.13.9
  L-kynurenine + NADPH + O2 + H(+) = 3-hydroxy-L-kynurenine + NADP(+) + H2O [RHEA:20545]
  Cofactors: FAD
  Location: Mitochondrion outer membrane
  Evidence for the pathway: by sequence model
Step 2 of 3: Kynureninase, gene BNA5 (AGL098W), UniProt Q750P5, EC 3.7.1.3
  L-kynurenine + H2O = anthranilate + L-alanine + H(+) [RHEA:16813]
  3-hydroxy-L-kynurenine + H2O = 3-hydroxyanthranilate + L-alanine + H(+) [RHEA:25143]
  Cofactors: pyridoxal 5'-phosphate
  Location: Cytoplasm
  Evidence for the pathway: by sequence model
Step 3 of 3: 3-hydroxyanthranilate 3,4-dioxygenase, gene BNA1 (ACL127W), UniProt Q75CP6, EC 1.13.11.6
  3-hydroxyanthranilate + O2 = (2Z,4Z)-2-amino-3-carboxymuconate 6-semialdehyde [RHEA:17953]
  Cofactors: Fe(2+)
  Location: Cytoplasm
  Function: Catalyzes the oxidative ring opening of 3-hydroxyanthranilate to 2-amino-3-carboxymuconate semialdehyde, which spontaneously cyclizes to quinolinate.
  Evidence for the pathway: by sequence model

Pathway: NAD(+) biosynthesis (cofactor biosynthesis) in Eremothecium gossypii (strain ATCC 10895 / CBS 109.51 / FGSC 9923 / NRRL Y-1056) (Yeast) (Ashbya gossypii).
